Phospholipid metabolism in Cupriavidus pinatubonensis (strain JMP 134 / LMG 1197) (Cupriavidus necator (strain JMP 134))

Class: Lipid metabolism

Member: Phosphate acyltransferase, gene plsX (Reut_A2266), UniProt Q46Z04, EC 2.3.1.274
  a fatty acyl-[ACP] + phosphate = an acyl phosphate + holo-[ACP] [RHEA:42292]
  Location: Cytoplasm
  Function: Catalyzes the reversible formation of acyl-phosphate (acyl-PO(4)) from acyl-[acyl-carrier-protein] (acyl-ACP). This enzyme utilizes acyl-ACP as fatty acyl donor, but not acyl-CoA.
  Evidence for the pathway: by sequence model
Member: Glycerol-3-phosphate acyltransferase, gene plsY (Reut_A0575), UniProt Q475H6, EC 2.3.1.275
  an acyl phosphate + sn-glycerol 3-phosphate = a 1-acyl-sn-glycero-3-phosphate + phosphate [RHEA:34075]
  Location: Cell inner membrane; Multi-pass membrane protein
  Function: Catalyzes the transfer of an acyl group from acyl-phosphate (acyl-PO(4)) to glycerol-3-phosphate (G3P) to form lysophosphatidic acid (LPA). This enzyme utilizes acyl-phosphate as fatty acyl donor, but not acyl-CoA or acyl-ACP.
  Evidence for the pathway: by sequence model
